Ankrah2021 - Genome scale metabolic model of Drosophila gut microbe Lactobacillus plantarum (BioModels MODEL2002040006): Starch and sucrose metabolism
Organism: Lactiplantibacillus plantarum
10 reactions and 22 genes.

- H2O + Sucrose -> D-Fructose + D-Glucose in the cytoplasm. Sucrose hydrolyzing enzyme (EC 3.2.1.10, 3.2.1.20, 3.2.1.26, 3.2.1.48), encoded by LpDm1_1364 or LpDm1_0487 or LpDm1_2247 or LpDm1_2949 or LpDm1_2465.
- Maltose + Phosphate <-> beta-D-Glucose 1-phosphate + D-Glucose in the cytoplasm. MALP (EC 2.4.1.8), encoded by LpDm1_1371 or LpDm1_3030 or LpDm1_2789 or LpDm1_1012.
- beta-D-Glucose 1-phosphate -> beta-D-Glucose 6-phosphate in the cytoplasm. B phosphoglucomutase (EC 5.4.2.6), encoded by LpDm1_3076 or LpDm1_3029.
- H2O + Sucrose 6'-phosphate -> D-Fructose + D-Glucose 6-phosphate in the cytoplasm. Beta-fructofuranosidase (EC 3.2.1.26), encoded by LpDm1_2249.
- ATP + D-Glucose 1-phosphate + H+ -> ADPglucose + Diphosphate in the cytoplasm. Glucose-1-phosphate adenylyltransferase (EC 2.7.7.27), encoded by LpDm1_3022 and LpDm1_3023.
- ADPglucose -> ADP + Glycogen + H+ in the cytoplasm. Glycogen synthase (ADPGlc) (EC 2.4.1.21), encoded by LpDm1_3024 and LpDm1_3021.
- 4 Glycogen + H2O -> Dextrin + Maltose in the cytoplasm. AAMYL (EC 3.2.1.1), encoded by LpDm1_1369.
- H2O + Maltose -> 2 D-Glucose in the cytoplasm. Alpha glucosidase (EC 3.2.1.20, 3.2.1.24), encoded by LpDm1_1364 or LpDm1_2244.
- Acetyl-CoA + Maltose -> Acetyl-maltose + CoA in the cytoplasm. MALTAT (EC 2.3.1.79), encoded by LpDm1_2283 or LpDm1_1847 or LpDm1_0992.
- H2O + alpha,alpha'-Trehalose 6-phosphate -> D-Glucose 6-phosphate + D-Glucose in the cytoplasm. Trehalose-6-phosphate hydrolase (EC 3.2.1.93), encoded by LpDm1_2190.